Organism: Shewanella sp. (strain MR-7)

Sub-pathway: O-succinyl-L-homoserine from L-homoserine
Step 1 of 1: Homoserine O-succinyltransferase, gene metAS (Shewmr7_2665), UniProt Q0HTA5, EC 2.3.1.46
  L-homoserine + succinyl-CoA = O-succinyl-L-homoserine + CoA [RHEA:22008]
  Location: Cytoplasm
  Function: Transfers a succinyl group from succinyl-CoA to L-homoserine, forming succinyl-L-homoserine.
  Evidence for the pathway: by sequence model

Pathway: L-methionine biosynthesis via de novo pathway (amino-acid biosynthesis) in Shewanella sp. (strain MR-7).
